MNXR160529: TRNA synthetase reactions

Reaction: 17.197 a tRNACys + 200.228 a tRNAGln + 1000 TRNA charged with amino acids for peptide synthesis + 748.399 a tRNAAla + 1498.961 a tRNAGly + 272.689 tRNAAsn + 256.971 a tRNAPro + 40.246 a tRNATyr + 130.805 a tRNAArg + 374.015 tRNAasp + 138.74 a tRNAPhe + 87.887 a tRNATrp + 67.143 a tRNAHis + 87.361 a tRNAIle + 206.491 a tRNALeu + 311.404 a tRNALys + 104.726 elongator tRNAMet + 349.831 a tRNAThr + 284.577 a tRNAVal + 256.058 a tRNAglu + 317.225 a tRNAser = 17.197 L-Cysteinyl-tRNA(Cys) + 374.015 L-Aspartyl-tRNA(Asp) + 256.058 L-Glutamyl-tRNA(Glu) + 256.971 L-Prolyl-tRNA(Pro) + 206.491 L-Leucyl-tRNA(Leu) + 272.689 L-Asparaginyl-tRNA(Asn) + 1498.961 Glycyl-tRNA(Gly) + 138.74 L-Phenylalanyl-tRNA(Phe) + 87.887 L-Tryptophanyl-tRNA(Trp) + 200.228 L-Glutaminyl-tRNA(Gln) + 748.399 L-Alanyl-tRNA(Ala) + 40.246 L-Tyrosyl-tRNA(Tyr) + 67.143 L-Histidyl-tRNA(His) + 87.361 L-Isoleucyl-tRNA(Ile) + 130.805 L-Arginyl-tRNA(Arg) + 349.831 L-Threonyl-tRNA(Thr) + 311.404 L-Lysine-tRNA (Lys) + 284.577 L-Valyl-tRNA(Val) + 104.726 L-Methionyl-tRNA (Met) + 317.225 L-Seryl-tRNA(Ser)
Not balanced or not checked.
Compounds:
- a tRNACys (MNXM162355; metacycM:CYS-tRNAs), C28H34N11O21P3*, charge -3, SMILES [*]OP(=O)([O-])OC[C@H]1O[C@@H](N2C=CC(N)=NC2=O)[C@H](O)[C@@H]1OP(=O)([O-])OC[C@H]1O[C@@H](N2C=CC(N)=NC2=O)[C@H](O)[C@@H]1OP(=O)([O-])OC[C@H]1O[C@@H](N2C=NC3=C(N)N=CN=C32)[C@H](O)[C@@H]1O
- a tRNAGln (MNXM71; metacycM:GLN-tRNAs), C28H34N11O21P3*, charge -3, SMILES [*]OP(=O)([O-])OC[C@H]1O[C@@H](N2C=CC(N)=NC2=O)[C@H](O)[C@@H]1OP(=O)([O-])OC[C@H]1O[C@@H](N2C=CC(N)=NC2=O)[C@H](O)[C@@H]1OP(=O)([O-])OC[C@H]1O[C@@H](N2C=NC3=C(N)N=CN=C32)[C@H](O)[C@@H]1O
- TRNA charged with amino acids for peptide synthesis (MNXM729069; biggM:peptide)
- a tRNAAla (MNXM89576; metacycM:ALA-tRNAs), C28H34N11O21P3*, charge -3, SMILES [*]OP(=O)([O-])OC[C@H]1O[C@@H](N2C=CC(N)=NC2=O)[C@H](O)[C@@H]1OP(=O)([O-])OC[C@H]1O[C@@H](N2C=CC(N)=NC2=O)[C@H](O)[C@@H]1OP(=O)([O-])OC[C@H]1O[C@@H](N2C=NC3=C(N)N=CN=C32)[C@H](O)[C@@H]1O
- a tRNAGly (MNXM90340; metacycM:GLY-tRNAs), C28H34N11O21P3*, charge -3, SMILES [*]OP(=O)([O-])OC[C@H]1O[C@@H](N2C=CC(N)=NC2=O)[C@H](O)[C@@H]1OP(=O)([O-])OC[C@H]1O[C@@H](N2C=CC(N)=NC2=O)[C@H](O)[C@@H]1OP(=O)([O-])OC[C@H]1O[C@@H](N2C=NC3=C(N)N=CN=C32)[C@H](O)[C@@H]1O
- tRNAAsn (MNXM90665; metacycM:ASN-tRNAs), C28H34N11O21P3*, charge -3, SMILES [*]OP(=O)([O-])OC[C@H]1O[C@@H](N2C=CC(N)=NC2=O)[C@H](O)[C@@H]1OP(=O)([O-])OC[C@H]1O[C@@H](N2C=CC(N)=NC2=O)[C@H](O)[C@@H]1OP(=O)([O-])OC[C@H]1O[C@@H](N2C=NC3=C(N)N=CN=C32)[C@H](O)[C@@H]1O
- a tRNAPro (MNXM90667; metacycM:PRO-tRNAs), C28H34N11O21P3*, charge -3, SMILES [*]OP(=O)([O-])OC[C@H]1O[C@@H](N2C=CC(N)=NC2=O)[C@H](O)[C@@H]1OP(=O)([O-])OC[C@H]1O[C@@H](N2C=CC(N)=NC2=O)[C@H](O)[C@@H]1OP(=O)([O-])OC[C@H]1O[C@@H](N2C=NC3=C(N)N=CN=C32)[C@H](O)[C@@H]1O
- a tRNATyr (MNXM90668; metacycM:TYR-tRNAs), C28H34N11O21P3*, charge -3, SMILES [*]OP(=O)([O-])OC[C@H]1O[C@@H](N2C=CC(N)=NC2=O)[C@H](O)[C@@H]1OP(=O)([O-])OC[C@H]1O[C@@H](N2C=CC(N)=NC2=O)[C@H](O)[C@@H]1OP(=O)([O-])OC[C@H]1O[C@@H](N2C=NC3=C(N)N=CN=C32)[C@H](O)[C@@H]1O
- a tRNAArg (MNXM90751; metacycM:ARG-tRNAs), C28H34N11O21P3*, charge -3, SMILES [*]OP(=O)([O-])OC[C@H]1O[C@@H](N2C=CC(N)=NC2=O)[C@H](O)[C@@H]1OP(=O)([O-])OC[C@H]1O[C@@H](N2C=CC(N)=NC2=O)[C@H](O)[C@@H]1OP(=O)([O-])OC[C@H]1O[C@@H](N2C=NC3=C(N)N=CN=C32)[C@H](O)[C@@H]1O
- tRNAasp (MNXM90752; metacycM:ASP-tRNAs), C28H34N11O21P3*, charge -3, SMILES [*]OP(=O)([O-])OC[C@H]1O[C@@H](N2C=CC(N)=NC2=O)[C@H](O)[C@@H]1OP(=O)([O-])OC[C@H]1O[C@@H](N2C=CC(N)=NC2=O)[C@H](O)[C@@H]1OP(=O)([O-])OC[C@H]1O[C@@H](N2C=NC3=C(N)N=CN=C32)[C@H](O)[C@@H]1O
- a tRNAPhe (MNXM90753; metacycM:PHE-tRNAs), C28H34N11O21P3*, charge -3, SMILES [*]OP(=O)([O-])OC[C@H]1O[C@@H](N2C=CC(N)=NC2=O)[C@H](O)[C@@H]1OP(=O)([O-])OC[C@H]1O[C@@H](N2C=CC(N)=NC2=O)[C@H](O)[C@@H]1OP(=O)([O-])OC[C@H]1O[C@@H](N2C=NC3=C(N)N=CN=C32)[C@H](O)[C@@H]1O
- a tRNATrp (MNXM90755; metacycM:TRP-tRNAs), C28H34N11O21P3*, charge -3, SMILES [*]OP(=O)([O-])OC[C@H]1O[C@@H](N2C=CC(N)=NC2=O)[C@H](O)[C@@H]1OP(=O)([O-])OC[C@H]1O[C@@H](N2C=CC(N)=NC2=O)[C@H](O)[C@@H]1OP(=O)([O-])OC[C@H]1O[C@@H](N2C=NC3=C(N)N=CN=C32)[C@H](O)[C@@H]1O
- a tRNAHis (MNXM90878; metacycM:HIS-tRNAs), C28H34N11O21P3*, charge -3, SMILES [*]OP(=O)([O-])OC[C@H]1O[C@@H](N2C=CC(N)=NC2=O)[C@H](O)[C@@H]1OP(=O)([O-])OC[C@H]1O[C@@H](N2C=CC(N)=NC2=O)[C@H](O)[C@@H]1OP(=O)([O-])OC[C@H]1O[C@@H](N2C=NC3=C(N)N=CN=C32)[C@H](O)[C@@H]1O
- a tRNAIle (MNXM90879; metacycM:ILE-tRNAs), C28H34N11O21P3*, charge -3, SMILES [*]OP(=O)([O-])OC[C@H]1O[C@@H](N2C=CC(N)=NC2=O)[C@H](O)[C@@H]1OP(=O)([O-])OC[C@H]1O[C@@H](N2C=CC(N)=NC2=O)[C@H](O)[C@@H]1OP(=O)([O-])OC[C@H]1O[C@@H](N2C=NC3=C(N)N=CN=C32)[C@H](O)[C@@H]1O
- a tRNALeu (MNXM90880; metacycM:LEU-tRNAs), C28H34N11O21P3*, charge -3, SMILES [*]OP(=O)([O-])OC[C@H]1O[C@@H](N2C=CC(N)=NC2=O)[C@H](O)[C@@H]1OP(=O)([O-])OC[C@H]1O[C@@H](N2C=CC(N)=NC2=O)[C@H](O)[C@@H]1OP(=O)([O-])OC[C@H]1O[C@@H](N2C=NC3=C(N)N=CN=C32)[C@H](O)[C@@H]1O
- a tRNALys (MNXM90881; metacycM:LYS-tRNAs), C28H34N11O21P3*, charge -3, SMILES [*]OP(=O)([O-])OC[C@H]1O[C@@H](N2C=CC(N)=NC2=O)[C@H](O)[C@@H]1OP(=O)([O-])OC[C@H]1O[C@@H](N2C=CC(N)=NC2=O)[C@H](O)[C@@H]1OP(=O)([O-])OC[C@H]1O[C@@H](N2C=NC3=C(N)N=CN=C32)[C@H](O)[C@@H]1O
- elongator tRNAMet (MNXM90882; metacycM:Elongation-tRNAMet), C28H34N11O21P3*, charge -3, SMILES [*]OP(=O)([O-])OC[C@H]1O[C@@H](N2C=CC(N)=NC2=O)[C@H](O)[C@@H]1OP(=O)([O-])OC[C@H]1O[C@@H](N2C=CC(N)=NC2=O)[C@H](O)[C@@H]1OP(=O)([O-])OC[C@H]1O[C@@H](N2C=NC3=C(N)N=CN=C32)[C@H](O)[C@@H]1O
- a tRNAThr (MNXM90883; metacycM:THR-tRNAs), C28H34N11O21P3*, charge -3, SMILES [*]OP(=O)([O-])OC[C@H]1O[C@@H](N2C=CC(N)=NC2=O)[C@H](O)[C@@H]1OP(=O)([O-])OC[C@H]1O[C@@H](N2C=CC(N)=NC2=O)[C@H](O)[C@@H]1OP(=O)([O-])OC[C@H]1O[C@@H](N2C=NC3=C(N)N=CN=C32)[C@H](O)[C@@H]1O
- a tRNAVal (MNXM90885; metacycM:VAL-tRNAs), C28H34N11O21P3*, charge -3, SMILES [*]OP(=O)([O-])OC[C@H]1O[C@@H](N2C=CC(N)=NC2=O)[C@H](O)[C@@H]1OP(=O)([O-])OC[C@H]1O[C@@H](N2C=CC(N)=NC2=O)[C@H](O)[C@@H]1OP(=O)([O-])OC[C@H]1O[C@@H](N2C=NC3=C(N)N=CN=C32)[C@H](O)[C@@H]1O
- a tRNAglu (MNXM90886; metacycM:GLT-tRNAs), C28H34N11O21P3*, charge -3, SMILES [*]OP(=O)([O-])OC[C@H]1O[C@@H](N2C=CC(N)=NC2=O)[C@H](O)[C@@H]1OP(=O)([O-])OC[C@H]1O[C@@H](N2C=CC(N)=NC2=O)[C@H](O)[C@@H]1OP(=O)([O-])OC[C@H]1O[C@@H](N2C=NC3=C(N)N=CN=C32)[C@H](O)[C@@H]1O
- a tRNAser (MNXM91028; metacycM:SER-tRNAs), C28H34N11O21P3*, charge -3, SMILES [*]OP(=O)([O-])OC[C@H]1O[C@@H](N2C=CC(N)=NC2=O)[C@H](O)[C@@H]1OP(=O)([O-])OC[C@H]1O[C@@H](N2C=CC(N)=NC2=O)[C@H](O)[C@@H]1OP(=O)([O-])OC[C@H]1O[C@@H](N2C=NC3=C(N)N=CN=C32)[C@H](O)[C@@H]1O
- L-Cysteinyl-tRNA(Cys) (MNXM729658; biggM:cystrna), C13H17N6O4S*, charge 0, SMILES [*]CC1OC(N2C=NC3=C2N=CN=C3N)C(OC(=O)C(N)CS)C1O
- L-Aspartyl-tRNA(Asp) (MNXM730163; biggM:asptrna), C14H17N6O6*, charge 0, SMILES [*]CC1OC(N2C=NC3=C2N=CN=C3N)C(OC(=O)C([NH3+])CC(=O)[O-])C1O
- L-Glutamyl-tRNA(Glu) (MNXM731032; biggM:glutrna), C15H19N6O6*, charge 0, SMILES [*]CC1OC(N2C=NC3=C2N=CN=C3N)C(OC(=O)C([NH3+])CCC(=O)[O-])C1O
- L-Prolyl-tRNA(Pro) (MNXM732982; biggM:protrna), C15H20N6O4*, charge 1, SMILES [*]CC1OC(N2C=NC3=C2N=CN=C3N)C(OC(=O)C2CCC[NH2+]2)C1O
- L-Leucyl-tRNA(Leu) (MNXM739505; biggM:leutrna), C16H24N6O4*, charge 1, SMILES [*]CC1OC(N2C=NC3=C2N=CN=C3N)C(OC(=O)C([NH3+])CC(C)C)C1O
- L-Asparaginyl-tRNA(Asn) (MNXM741177; biggM:asntrna), C14H19N7O5*, charge 1, SMILES [*]CC1OC(N2C=NC3=C2N=CN=C3N)C(OC(=O)C([NH3+])CC(N)=O)C1O
- Glycyl-tRNA(Gly) (MNXM741182; biggM:glytrna), C12H15N6O4*, charge 0, SMILES [*]CC1OC(N2C=NC3=C2N=CN=C3N)C(OC(=O)CN)C1O
- L-Phenylalanyl-tRNA(Phe) (MNXM741195; biggM:phetrna), C19H21N6O4*, charge 0, SMILES [*]CC1OC(N2C=NC3=C2N=CN=C3N)C(OC(=O)C(N)CC2=CC=CC=C2)C1O
- L-Tryptophanyl-tRNA(Trp) (MNXM741200; biggM:trptrna), C21H22N7O4*, charge 0, SMILES [*]CC1OC(N2C=NC3=C2N=CN=C3N)C(OC(=O)C(N)CC2=CNC3=C2C=CC=C3)C1O
- L-Glutaminyl-tRNA(Gln) (MNXM741205; biggM:glntrna), C15H21N7O5*, charge 1, SMILES [*]CC1OC(N2C=NC3=C2N=CN=C3N)C(OC(=O)C([NH3+])CCC(N)=O)C1O
- L-Alanyl-tRNA(Ala) (MNXM741209; biggM:alatrna), C13H18N6O4*, charge 1, SMILES [*]CC1OC(N2C=NC3=C2N=CN=C3N)C(OC(=O)C(C)[NH3+])C1O
- L-Tyrosyl-tRNA(Tyr) (MNXM741214; biggM:tyrtrna), C19H21N6O5*, charge 0, SMILES [*]CC1OC(N2C=NC3=C2N=CN=C3N)C(OC(=O)C(N)CC2=CC=C(O)C=C2)C1O
- L-Histidyl-tRNA(His) (MNXM741219; biggM:histrna), C16H19N8O4*, charge 0, SMILES [*]CC1OC(N2C=NC3=C2N=CN=C3N)C(OC(=O)C(N)CC2=CN=CN2)C1O
- L-Isoleucyl-tRNA(Ile) (MNXM741224; biggM:iletrna), C16H24N6O4*, charge 1, SMILES [*]CC1OC(N2C=NC3=C2N=CN=C3N)C(OC(=O)C([NH3+])C(C)CC)C1O
- L-Arginyl-tRNA(Arg) (MNXM741229; biggM:argtrna), C16H26N9O4*, charge 2, SMILES [*]CC1OC(N2C=NC3=C2N=CN=C3N)C(OC(=O)C([NH3+])CCCNC(N)=[NH2+])C1O
- L-Threonyl-tRNA(Thr) (MNXM741234; biggM:thrtrna), C14H19N6O5*, charge 0, SMILES [*]CC1OC(N2C=NC3=C2N=CN=C3N)C(OC(=O)C(N)C(C)O)C1O
- L-Lysine-tRNA (Lys) (MNXM741241; biggM:lystrna), C16H26N7O4*, charge 2, SMILES [*]CC1OC(N2C=NC3=C2N=CN=C3N)C(OC(=O)C([NH3+])CCCC[NH3+])C1O
- L-Valyl-tRNA(Val) (MNXM741266; biggM:valtrna), C15H22N6O4*, charge 1, SMILES [*]CC1OC(N2C=NC3=C2N=CN=C3N)C(OC(=O)C([NH3+])C(C)C)C1O
- L-Methionyl-tRNA (Met) (MNXM741322; biggM:mettrna), C15H22N6O4S*, charge 1, SMILES [*]CC1OC(N2C=NC3=C2N=CN=C3N)C(OC(=O)C([NH3+])CCSC)C1O
- L-Seryl-tRNA(Ser) (MNXM741350; biggM:sertrna), C13H17N6O5*, charge 0, SMILES [*]CC1OC(N2C=NC3=C2N=CN=C3N)C(OC(=O)C(N)CO)C1O

The same reaction in each source database:
- BiGG PEPTIDEsyn (TRNA synthetase reactions): 0.748399 TRNA(Ala) + 0.130805 TRNA(Arg) + 0.272689 TRNA Asn  C10H17O10PR2 + 0.374015 TRNA(Asp) + 0.017197 TRNA(Cys) + 0.200228 TRNA(Gln) + 0.256058 TRNA (Glu) + 1.498961 TRNA(Gly) + 0.067143 TRNA(His) + 0.087361 TRNA(Ile) + 0.206491 TRNA(Leu) + 0.311404 TRNA(Lys) + 0.104726 TRNA(Met) + 0.13874 TRNA(Phe) + 0.256971 TRNA(Pro) + 0.317225 TRNA(Ser) + 0.349831 TRNA(Thr) + 0.087887 TRNA(Trp) + 0.040246 TRNA(Tyr) + 0.284577 TRNA(Val) + TRNA charged with amino acids for peptide synthesis = 0.748399 L-Alanyl-tRNA(Ala) + 0.130805 L-Arginyl-tRNA(Arg) + 0.272689 L-Asparaginyl-tRNA(Asn) + 0.374015 L-Aspartyl-tRNA(Asp) + 0.017197 L-Cysteinyl-tRNA(Cys) + 0.200228 L-Glutaminyl-tRNA(Gln) + 0.256058 L-Glutamyl-tRNA(Glu) + 1.498961 Glycyl-tRNA(Gly) + 0.067143 L-Histidyl-tRNA(His) + 0.087361 L-Isoleucyl-tRNA(Ile) + 0.206491 L-Leucyl-tRNA(Leu) + 0.311404 L-Lysine-tRNA (Lys) + 0.104726 L-Methionyl-tRNA (Met) + 0.13874 L-Phenylalanyl-tRNA(Phe) + 0.256971 L-Prolyl-tRNA(Pro) + 0.317225 L-Seryl-tRNA(Ser) + 0.349831 L-Threonyl-tRNA(Thr) + 0.087887 L-Tryptophanyl-tRNA(Trp) + 0.040246 L-Tyrosyl-tRNA(Tyr) + 0.284577 L-Valyl-tRNA(Val)
